Organism: Mus musculus
Source: PhosphoSitePlus regulatory sites

Modified sites with a known effect (1):
- S502 phosphorylation: FWHKKKIsPSKKLFP | function: enzymatic activity, induced | note: Phosphorylation of this site appears to correlate with higher DNA-primase activity | PMID 11526238

Protein: Mcm3ap (minichromosome maintenance complex component 3 associated protein)
Protein type: ACETYLTRANSFERASE; Acetyltransferase; Karyopherin
UniProt: Q9WUU9
